A mathematical model (Influenza A virus; Homo sapiens)

Compartments: Respiratory tract mucosa (size 1) BTO:0000973

Species
- Viral Load (V): symbol Viral_Load__V; initial 0.01; NCIT:C53454
- Healthy Epithelial cells (H): symbol Healthy_Epithelial_cells__H; initial 1; NCIT:C12578
- Infected Epithelial cells (I): symbol Infected_Epithelial_cells__I; initial 0; NCIT:C12578; BTO:0000152
- APC cells (M): symbol APC_cells__M; initial 0; NCIT:C12621
- Interferons (F): symbol Interferons__F; initial 0; NCIT:C20493. alpha and beta interferon
- Resistant cells (R): symbol Resistant_cells__R; initial 0; NCIT:C12578
- Effector cells (E): symbol Effector_cells__E; initial 1; NCIT:C104083; BTO:0000289
- Plasma cells (P): symbol Plasma_cells__P; initial 1; NCIT:C12486
- Antibodies (A): symbol Antibodies__A; initial 1; EFO:0000264; NCIT:C118191
- Antigenic compatibility (S): symbol Antigenic_compatibility__S; initial 0.1
- Dead cells (D): symbol Dead_cells__D; initial 0; fixed; NCIT:C12578; GO:0008219; NCIT:C28554

Reactions
1. Secretion of Virus (V) by Infected epithelial cells (I): (nothing) => Viral Load (V)
   modifier: Infected Epithelial cells (I) (raises the rate)
   rate = Respiratory_tract_mucosa * Function_for_Reaction_1__2(gammaV, Infected_Epithelial_cells__I)
   GO:0019076
2. Neutralization of Virus (V) by Antibody (A): Viral Load (V) => (nothing)
   modifiers: Antigenic compatibility (S) (raises the rate), Antibodies (A) (raises the rate)
   rate = Respiratory_tract_mucosa * Function_for_Reaction_2__2(gammaVA, Antigenic_compatibility__S, Antibodies__A, Viral_Load__V)
3. Adsorption of Virus (V) by Healthy epithelial cells (H): Viral Load (V) => (nothing)
   modifier: Healthy Epithelial cells (H) (raises the rate)
   rate = Respiratory_tract_mucosa * Function_for_Reaction_3__2(gammaVH, Healthy_Epithelial_cells__H, Viral_Load__V)
4. Non-Specific Removal of Virus (V) [alphaV]: Viral Load (V) => (nothing)
   rate = Respiratory_tract_mucosa * alphaV * Viral_Load__V
5. Non-Specific Removal of Virus (V) [aV1 aV2]: Viral Load (V) => (nothing)
   rate = Respiratory_tract_mucosa * Function_for_Reaction_5__1(aV1, Viral_Load__V, aV2)
6. Regeneration of Healthy Epithelial cells (H): (nothing) => Healthy Epithelial cells (H)
   modifiers: Dead cells (D) (raises the rate), Resistant cells (R)
   rate = Respiratory_tract_mucosa * Function_for_Reaction_6__1(bHD, Dead_cells__D, Healthy_Epithelial_cells__H, Resistant_cells__R)
7. R virus resistant state decay: Resistant cells (R) => Healthy Epithelial cells (H)
   rate = Respiratory_tract_mucosa * aR * Resistant_cells__R
8. Infection of Healthy Epithelial cells by (V): Healthy Epithelial cells (H) => Infected Epithelial cells (I)
   modifier: Viral Load (V) (raises the rate)
   rate = Respiratory_tract_mucosa * Function_for_Reaction_8(Viral_Load__V, Healthy_Epithelial_cells__H, gammaHV)
   NCIT:C128320
9. H virus resistant state induction: Healthy Epithelial cells (H) => Resistant cells (R)
   modifier: Interferons (F) (raises the rate)
   rate = Respiratory_tract_mucosa * Function_for_Reaction_9__1(bHF, Interferons__F, Healthy_Epithelial_cells__H)
10. Degradation of Infected Epithelial cells  [E]: Infected Epithelial cells (I) => (nothing)
   modifier: Effector cells (E) (raises the rate)
   rate = Respiratory_tract_mucosa * Function_for_Reaction_10(bIE, Effector_cells__E, Infected_Epithelial_cells__I)
11. Degradation of Infected Epithelial cells  [Cytopathicity of V]: Infected Epithelial cells (I) => (nothing)
   rate = Respiratory_tract_mucosa * aI * Infected_Epithelial_cells__I
12. Stimulation of APC cells (M) by Dead cells (D) and Virus (V): (nothing) => APC cells (M)
   modifiers: Dead cells (D), Viral Load (V)
   rate = Respiratory_tract_mucosa * Function_for_Reaction_12(bMD, Dead_cells__D, bMV, Viral_Load__V, APC_cells__M)
13. Stimulates State loss of APC cells (M): APC cells (M) => (nothing)
   rate = Respiratory_tract_mucosa * aM * APC_cells__M
14. Synthesis of Interferons (F) [M]: (nothing) => Interferons (F)
   modifier: APC cells (M) (raises the rate)
   rate = Respiratory_tract_mucosa * Function_for_Reaction_14(bF, APC_cells__M)
   NCIT:C61408
15. Synthesis of Interferons (F) [I]: (nothing) => Interferons (F)
   modifier: Infected Epithelial cells (I) (raises the rate)
   rate = Respiratory_tract_mucosa * Function_for_Reaction_15(cF, Infected_Epithelial_cells__I)
   NCIT:C61408
16. Binding of Healthy epithelial cells (H) and Interferons (F): Interferons (F) => (nothing)
   modifier: Healthy Epithelial cells (H) (raises the rate)
   rate = Respiratory_tract_mucosa * Function_for_Reaction_16(bFH, Healthy_Epithelial_cells__H, Interferons__F)
   GO:0005488
17. Degradation of Interferons (F): Interferons (F) => (nothing)
   rate = Respiratory_tract_mucosa * aF * Interferons__F
18. Stimulation of Effector cells (E) [M]: (nothing) => Effector cells (E)
   modifier: APC cells (M) (raises the rate)
   rate = Respiratory_tract_mucosa * Function_for_Reaction_18(bEM, APC_cells__M, Effector_cells__E)
19. Degradation of Effector cells (E) [Mod=I]: Effector cells (E) => (nothing)
   modifier: Infected Epithelial cells (I) (raises the rate)
   rate = Respiratory_tract_mucosa * Function_for_Reaction_19(bEI, Infected_Epithelial_cells__I, Effector_cells__E)
20. Degradation of Effector cells (E): Effector cells (E) => (nothing)
   rate = Respiratory_tract_mucosa * Function_for_Reaction_20(aE, Effector_cells__E)
   with aE = 0.1
21. Synthesis of Plasma cells (P) [Mod=M]: (nothing) => Plasma cells (P)
   modifier: APC cells (M) (raises the rate)
   rate = Respiratory_tract_mucosa * Function_for_Reaction_21(APC_cells__M, Plasma_cells__P, bPM)
   NCIT:C61408
22. Degradation of Plasma cells (P): Plasma cells (P) => (nothing)
   rate = Respiratory_tract_mucosa * Function_for_Reaction_22(aP, Plasma_cells__P)
23. Synthesis of Antibody (A) [Mod=P]: (nothing) => Antibodies (A)
   modifier: Plasma cells (P) (raises the rate)
   rate = Respiratory_tract_mucosa * Function_for_Reaction_23(bA, Plasma_cells__P)
   NCIT:C61408
24. Binding of Antibody (A) and Virus (V): Antibodies (A) => (nothing)
   modifiers: Antigenic compatibility (S) (raises the rate), Viral Load (V) (raises the rate)
   rate = Respiratory_tract_mucosa * Function_for_Reaction_24(gammaAV, Antigenic_compatibility__S, Antibodies__A, Viral_Load__V)
   GO:0005488
25. Degradation of Antibody (A): Antibodies (A) => (nothing)
   rate = Respiratory_tract_mucosa * aA * Antibodies__A
26. Antigenic Compatibility variable: (nothing) => Antigenic compatibility (S)
   modifier: Plasma cells (P) (raises the rate)
   rate = Respiratory_tract_mucosa * Function_for_Reaction_26(r, Plasma_cells__P, Antigenic_compatibility__S)

Rules and equations
- Dead_cells__D = 1 - Healthy_Epithelial_cells__H - Resistant_cells__R - Infected_Epithelial_cells__I

Functions
- Function_for_Reaction_1__2(gammaV, I) = gammaV * I
- Function_for_Reaction_2__2(gammaVA, S, A, V) = gammaVA * S * A * V
- Function_for_Reaction_3__2(gammaVH, H, V) = gammaVH * H * V
- Function_for_Reaction_5__1(aV1, V, aV2) = aV1 * V / (1 + aV2 * V)
- Function_for_Reaction_6__1(bHD, D, H, R) = bHD * D * (H + R)
- Function_for_Reaction_8(V, H, gammaHV) = gammaHV * V * H
- Function_for_Reaction_9__1(bHF, F, H) = bHF * F * H
- Function_for_Reaction_10(bIE, E, I) = bIE * E * I
- Function_for_Reaction_12(bMD, D, bMV, V, M) = (bMD * D + bMV * V) * (1 - M)
- Function_for_Reaction_14(bF, M) = bF * M
- Function_for_Reaction_15(cF, I) = cF * I
- Function_for_Reaction_16(bFH, H, F) = bFH * H * F
- Function_for_Reaction_18(bEM, M, E) = bEM * M * E
- Function_for_Reaction_19(bEI, I, E) = bEI * I * E
- Function_for_Reaction_20(aE, E) = aE * (E - 1)
- Function_for_Reaction_21(M, P, bPM) = bPM * M * P
- Function_for_Reaction_22(aP, P) = aP * (P - 1)
- Function_for_Reaction_23(bA, P) = bA * P
- Function_for_Reaction_24(gammaAV, S, A, V) = gammaAV * S * A * V
- Function_for_Reaction_26(r, P, S) = r * P * (1 - S)

Parameters
gammaV = 510; gammaVA = 619.2; gammaVH = 1.02; alphaV = 1.7; aV1 = 100; aV2 = 23000; bHD = 4; aR = 1; gammaHV = 0.34; bHF = 0.01; bIE = 0.066; aI = 1.5
bMD = 1; bMV = 0.0037; aM = 1; bF = 250000; cF = 2000; bFH = 17; aF = 8; bEM = 8.3; bEI = 2.72; aE = 0.4; bPM = 11.5; aP = 0.4
bA = 0.043; gammaAV = 146.25; aA = 0.043; r = 3e-05

Events
- Event to keep viral load non-negative: when Viral_Load__V < 0, set Viral_Load__V = 0

This is Hancioglu2007 - Human Immune Response to Influenza A virus Infection (BioModels BIOMD0000000711).

Organism: Influenza A virus; Homo sapiens
Publication: PMID 17266989
Annotated as: GO:0006955, GO:0002250, GO:0045087